Urea degradation in Campylobacter lari

Class: Nitrogen metabolism

Sub-pathway: CO(2) and NH(3) from urea (urease route)
Step 1 of 1: Urease subunit alpha, gene ureA, UniProt Q5FB24, EC 3.5.1.5
  urea + 2 H2O + H(+) = hydrogencarbonate + 2 NH4(+) [RHEA:20557]
  Location: Cytoplasm
  Evidence for the pathway: by sequence model
Step 1 of 1: Urease subunit beta, gene ureB, UniProt Q5FB23, EC 3.5.1.5
  urea + 2 H2O + H(+) = hydrogencarbonate + 2 NH4(+) [RHEA:20557]
  Cofactors: Ni cation
  Location: Cytoplasm
  Evidence for the pathway: by sequence model
